EC 1.14.13.84: 4-hydroxyacetophenone monooxygenase

Other names: HAPMO
Class: Oxidoreductases (EC 1.-.-.-) > Acting on paired donors, with incorporation or reduction of molecular oxygen. The oxygen incorporated need not be derived from O2 (EC 1.14.-.-) > With NADH or NADPH as one donor, and incorporation of one atom of oxygen (EC 1.14.13.-)
Reaction catalysed:
- 4'-hydroxyacetophenone + NADPH + O2 + H(+) = 4-acetoxyphenol + NADP(+) + H2O
Rhea reactions: 4'-hydroxyacetophenone + NADPH + O2 + H(+) = 4-acetoxyphenol + NADP(+) + H2O (RHEA:22916)
Comments:
- The enzyme from Pseudomonas fluorescens ACB catalyzes the conversion of a wide range of acetophenone derivatives.
- Highest activity occurs with compounds bearing an electron-donating substituent at the para position of the aromatic ring.
- In the absence of substrate, the enzyme can act as an NADPH oxidase (EC 1.6.3.1).
Cofactors recorded on its proteins: FAD (1)

Swiss-Prot proteins (1 in 1 organisms):
- Pseudomonas fluorescens: hapE (Q93TJ5)
